Pathway: L-isoleucine biosynthesis
Organism: Agrobacterium fabrum (strain C58 / ATCC 33970) (Agrobacterium tumefaciens (strain C58))

Class: Amino-acid biosynthesis

Sub-pathway: L-isoleucine from 2-oxobutanoate
Step 2 of 4: Ketol-acid reductoisomerase (NADP(+)), gene ilvC (Atu2019), UniProt Q8UDV0, EC 1.1.1.86
  (2R)-2,3-dihydroxy-3-methylbutanoate + NADP(+) = (2S)-2-acetolactate + NADPH + H(+) [RHEA:22068]
  (2R,3R)-2,3-dihydroxy-3-methylpentanoate + NADP(+) = (S)-2-ethyl-2-hydroxy-3-oxobutanoate + NADPH + H(+) [RHEA:13493]
  Cofactors: Mg(2+)
  Evidence for the pathway: by sequence model
Step 3 of 4: Dihydroxy-acid dehydratase, gene ilvD (Atu1918), UniProt Q8UE43, EC 4.2.1.9
  (2R)-2,3-dihydroxy-3-methylbutanoate => 3-methyl-2-oxobutanoate + H2O [RHEA:24809]
  (2R,3R)-2,3-dihydroxy-3-methylpentanoate => (S)-3-methyl-2-oxopentanoate + H2O [RHEA:27694]
  Cofactors: [2Fe-2S] cluster, Mg(2+)
  Evidence for the pathway: by sequence model
